Type: synthetic organic

Targets:
epidermal growth factor receptor [EGFR] (inhibitor, inhibition; pIC50 8.0; human; PMID 37406381)
epidermal growth factor receptor [EGFR] (inhibitor, inhibition; pIC50 9.4; human; PMID 37406381)

Ligand: pruvonertinib